Saponins
Cricetulus griseus, Comparative Toxicogenomics Database, MeSH D012503

Effects on cell and tissue processes:
- Saponins results in decreased cell population proliferation, in Lung, Fibroblasts, Cell Line (PMID 25448085)
